Organism: Mus musculus

Ligands in cell-cell communication lists:
Ccl28 (C-C motif chemokine 28): listed by Baccin 2020, CellChatDB v2, CellTalkDB, ConnectomeDB2025, LIANA mouse consensus, NicheNet v1, OmniPath ligrecextra, Skelly 2018; CCL signalling; secreted signaling; KEGG: mmu04060; stimulation; Chemokine; secreted ligand; curators' verdict: not expressed; PMID 10781587, 10975800, 22633458
Ccl7 (C-C motif chemokine 7): listed by Baccin 2020, CellTalkDB, ConnectomeDB2025, NicheNet v1, OmniPath ligrecextra, Skelly 2018; inferred from the human pair; predicted; stimulation; Chemokine; secreted ligand; curators' verdict: not expressed; PMID 9364936, 10706668
Ccl25 (C-C motif chemokine 25): listed by Baccin 2020, LIANA mouse consensus, NicheNet v1, OmniPath ligrecextra, Skelly 2018; predicted; stimulation; Chemokine; secreted ligand; curators' verdict: not expressed; PMID 10706668
Cxcl13 (C-X-C motif chemokine 13): listed by Baccin 2020, LIANA mouse consensus, NicheNet v1, OmniPath ligrecextra, Skelly 2018; predicted; stimulation; Chemokine; secreted ligand; curators' verdict: not expressed; PMID 10706668
Ccl12 (C-C motif chemokine 12): listed by Baccin 2020, LIANA mouse consensus, NicheNet v1, OmniPath ligrecextra; predicted; stimulation; Chemokine; secreted ligand; curators' verdict: not expressed; PMID 10706668, 9364936
Ccl19 (C-C motif chemokine 19): listed by Baccin 2020, ConnectomeDB2025, NicheNet v1, OmniPath ligrecextra; inferred from the human pair; predicted; stimulation; Chemokine; secreted ligand; curators' verdict: not expressed; PMID 10706668
Ccl27b: listed by CellChatDB v2, CellTalkDB, ConnectomeDB2025, LIANA mouse consensus; CCL signalling; secreted signaling; KEGG: mmu04060; inferred from the human pair; PMID 11821900, 10725696, 10725697
Ccl27a: listed by Baccin 2020, CellChatDB v2, CellTalkDB; CCL signalling; secreted signaling; KEGG: mmu04060; Cytokine; secreted ligand; curators' verdict: not expressed; PMID 11821900, 12718728, 10725697
Ccl2 (C-C motif chemokine 2): listed by ConnectomeDB2025, Skelly 2018; inferred from the human pair; PMID 9364936
Ccl21b (C-C motif chemokine 21b): listed by ConnectomeDB2025, LIANA mouse consensus; inferred from the human pair; PMID 10706668
Ccl5 (C-C motif chemokine 5): listed by ConnectomeDB2025, NicheNet v1; inferred from the human pair; predicted; PMID 9364936
Gm13306: listed by LIANA mouse consensus, NicheNet v1
A0A0R4J0X6: listed by OmniPath ligrecextra; stimulation; PMID 10725697, 11821900, 12718728, 22633458, 10781587, 10725696
A0A1B0GSX6: listed by OmniPath ligrecextra; stimulation
Agt (Angiotensinogen): listed by NicheNet v1; predicted
Anxa1 (Annexin A1): listed by NicheNet v1; predicted
Apln (Apelin): listed by NicheNet v1; predicted
App (Amyloid-beta precursor protein): listed by NicheNet v1; predicted
Asrgl1 (Isoaspartyl peptidase/L-asparaginase): listed by OmniPath ligrecextra; stimulation
C3 (Complement C3): listed by NicheNet v1; predicted
Ccl11 (Eotaxin): listed by OmniPath ligrecextra; stimulation; PMID 9364936, 10706668
Ccl20 (C-C motif chemokine 20): listed by NicheNet v1; predicted
Ccl21a (C-C motif chemokine 21a): listed by NicheNet v1; predicted
Ccl27 (C-C motif chemokine 27): listed by OmniPath ligrecextra; stimulation; PMID 10725697, 11821900, 12718728, 22633458, 10781587, 10725696
Cort (Cortistatin): listed by NicheNet v1; predicted
Cxcl1 (Growth-regulated alpha protein): listed by NicheNet v1; predicted
Cxcl10 (C-X-C motif chemokine 10): listed by NicheNet v1; predicted
Cxcl11 (C-X-C motif chemokine 11): listed by NicheNet v1; predicted
Cxcl12 (Stromal cell-derived factor 1): listed by NicheNet v1; predicted
Cxcl16 (C-X-C motif chemokine 16): listed by NicheNet v1; predicted
Cxcl2 (C-X-C motif chemokine 2): listed by NicheNet v1; predicted
Cxcl5 (C-X-C motif chemokine 5): listed by NicheNet v1; predicted
Cxcl9 (C-X-C motif chemokine 9): listed by NicheNet v1; predicted
Gal (Galanin peptides): listed by NicheNet v1; predicted
Gm2023: listed by LIANA mouse consensus
Gm2506: listed by LIANA mouse consensus
Hc: listed by NicheNet v1; predicted
Hebp1 (Heme-binding protein 1): listed by NicheNet v1; predicted
Insl5 (Insulin-like peptide INSL5): listed by NicheNet v1; predicted
Kng1 (Kininogen-1): listed by NicheNet v1; predicted
LOC100861978: listed by LIANA mouse consensus
Nat10 (RNA cytidine acetyltransferase): listed by OmniPath ligrecextra; stimulation
Nms (Neuromedin-S): listed by NicheNet v1; predicted
Nmu (Neuromedin-U): listed by NicheNet v1; predicted
Npb (Neuropeptide B): listed by NicheNet v1; predicted
Npw: listed by NicheNet v1; predicted
Npy (Pro-neuropeptide Y): listed by NicheNet v1; predicted
Pdyn (Proenkephalin-B): listed by NicheNet v1; predicted
Penk (Proenkephalin-A): listed by NicheNet v1; predicted
Pf4 (Platelet factor 4): listed by NicheNet v1; predicted
Pmch (Pro-MCH): listed by NicheNet v1; predicted
Pnoc (Prepronociceptin): listed by NicheNet v1; predicted
Pomc (Pro-opiomelanocortin): listed by NicheNet v1; predicted
Ppbp: listed by NicheNet v1; predicted
Ppy (Pancreatic polypeptide prohormone): listed by NicheNet v1; predicted
Pyy (Peptide YY): listed by NicheNet v1; predicted
Rln3 (Relaxin-3): listed by NicheNet v1; predicted
Saa1 (Serum amyloid A-1 protein): listed by NicheNet v1; predicted
Sst (Somatostatin): listed by NicheNet v1; predicted

Receptor: Ccr10
Protein name: C-C chemokine receptor type 10